Aag DNA Glycosylase Promotes Alkylation-Induced Tissue Damage Mediated by Parp1
Aag DNA Glycosylase Promotes Alkylation-Induced Tissue Damage Mediated by Parp1. Jennifer A. Calvo, et al. PLoS Genet. 2013 Apr;9(4):e1003413. PMC3617098, F1

(A) DNA base lesions induced by SN1 or SN2 alkylating agent are recognized and excised by the DNA glycosylase, Aag, to generate an AP site. The base excision repair (BER) pathway continues when an AP endonuclease cleaves the DNA backbone to generate 3′ hydroxyl and 5′ deoxyribose phosphate (5′dRP) termini. Polymerase β removes the 5′dRP species, and inserts the missing DNA bases; DNA ligase completes BER by sealing the nicked DNA. (B) Error-prone translesion (TLS) polymerases can assist in the tolerance or bypass of base lesions and AP sites. Parp1 has an important role in regulating the response to DNA damage. During times of moderate DNA damage, Parp1 activation facilitates BER. Upon high levels of DNA damage, Parp1 undergoes hyperactivation; cells consequently suffer NAD+/ATP depletion, triggering cell death.

Candidate Homo sapiens genes, from OCR of the figure and alias matching: SSB, PARP1, POLB
